Organism: Homo sapiens

Components:
E2F3 (Transcription factor E2F3, UniProt O00716)
TFDP1 (Transcription factor Dp-1, UniProt Q14186)

Reactome: R-HSA-2248825, R-HSA-1227905
Evidence: biological system reconstruction evidence based on paralogy evidence used in manual assertion (ECO:0005546)

Complex: E2F3-DP1 transcription factor complex
Complex Portal accession: CPX-1973
Also called: E2F3:DP1; E2F3-DP1

Transcription factor which binds DNA through the E2 recognition site, 5'-TTTC[CG]CGC-3'. Typically associated with active promoters in S phase, activating genes that stimulate DNA synthesis and cell cycle advancement.

Gene Ontology: DNA-binding transcription factor activity, RNA polymerase II-specific (GO:0000981); sequence-specific DNA binding (GO:0043565); RNA polymerase II transcription regulator complex (GO:0090575); transcription cis-regulatory region binding (GO:0000976); regulation of DNA-templated transcription (GO:0006355)